liposomal cGAMP structure and therapeutic strategy
cGAS-STING pathway in cancer biotherapy. Yang Wang, et al. Mol Cancer. 2020;19:136. PMC7472700, F2

liposomal cGAMP structure and therapeutic strategy. a) DOTAP: 1,2-dioleoyl-3-trimethylammonium-propane, DSPE-PEG (2000): 1,2-distearoyl-sn-glycero-3-phosphoethanolamine-N-[methoxy (polyethylene glycol)-2000] polyethylene glycol; b) The injection of liposomal cGAMP in melanoma tumor-bearing mice are conducted. cGAMP alone cannot be transported into the cytosol. Liposomal cGAMPs are taken up, facilitating the release of cGAMP into the cytosol. Then, the cGAS-STING pathway is activated in the APC. Reprinted from [], copyright (2017) Wiley
